a linolenoyl [acp] (cpd28510) in ModelSEED biochemistry

Synonyms: linolenoyl-acp

MetaCyc linolenoyl-acp

Formed in:
- ACP + alpha-Linolenoyl-CoA <=> CoA + a linolenoyl [acp] (rxn23295)
Consumed in:
- Malonyl-acyl-carrierprotein- + a linolenoyl [acp] <=> CO2 + ACP + 3-oxo-eicosatrienoyl [acp] (rxn23296)